SET4 (SGD:S000003641)
Organism: Saccharomyces cerevisiae S288C
Type: Gene Ontology causal activity model

Annotated activities:
- SET4 has zinc ion binding [PMID 30358795]
Other statements:
- SET4 has no recorded location [GO_REF:0000015]